A compound

## Properties
* Formula: C7H10N2O
* Exact mass: 138.0793
* Mol weight: 138.17

Name of this compound: 1-Methyl-1,6-dihydropyridine-2-carbaldoxime
KEGG compound C11765
Also called: ProPAM

## Cross-references
* CAS: 57619-23-5
* PubChem: 13929
* ChEBI: 8421
* NIKKAJI: J2.777.038J
